A lipid-related gene of Saccharomyces cerevisiae S288c (LIPID MAPS Proteome Database).

The entry described above is VAM7, Vam7p (Saccharomyces cerevisiae S288c).